EC 2.4.1.5: dextransucrase

Reaction catalysed:
- [(1->6)-alpha-D-glucosyl](n) + sucrose = [(1->6)-alpha-D-glucosyl](n+1) + D-fructose
Other names: sucrose 6-glucosyltransferase
Comments:
- The glucansucrases transfer a D-glusosyl residue from sucrose to a glucan chain.
- They are classified based on the linkage by which they attach the transferred residue.
- In some cases, in which the enzyme forms more than one linkage type, classification relies on the relative proportion of the linkages that are generated.
- This enzyme extends the glucan chain by an alpha(1->6) linkage.
Class: Transferases (EC 2.-.-.-) > Glycosyltransferases (EC 2.4.-.-) > Hexosyltransferases (EC 2.4.1.-)
Rhea reactions: [(1->6)-alpha-D-glucosyl](n) + sucrose = [(1->6)-alpha-D-glucosyl](n+1) + D-fructose (RHEA:18825)

Swiss-Prot proteins (10 in 3 organisms):
- Leuconostoc mesenteroides: dsrF (B2MUU6), dsrF (P85089), P85080, P86897
- Streptococcus downei (Streptococcus sobrinus): gtfI (P11001), P27470, gtfS (P29336)
- Streptococcus mutans serotype c (strain ATCC 700610 / UA159): gtfB (P08987), gtfC (P13470), gtfD (P49331)
